EC 1.15.1.1: superoxide dismutase (BRENDA) (part 16 of 36)
Reaction: 2 superoxide + 2 H+ = O2 + H2O2

Function (continued):
- physiological function (superoxide dismutases (SODs) are key enzymes functioning as the first line of antioxidant defense by virtue of the ability to convert highly reactive superoxide radicals to hydrogen peroxide and molecular oxygen. SOD plays a central role in protecting plants against the toxic effects of reactive oxygen species generated during normal cellular metabolic activity or as a result of various environmental stresses, regulation mechanisms and functional role(s) during development and in response to biotic or abiotic stresses, overview. The effect of a particular stress on SOD gene expression is likely governed by the subcellular sites at which oxidative stress is generated. Molecular mechanisms of GTACT motif-dependent transcriptional suppression by Cu2+ are conserved in land plants); Arabidopsis thaliana [Wang 2016a]
- physiological function (superoxide dismutases (SODs) are key enzymes functioning as the first line of antioxidant defense by virtue of the ability to convert highly reactive superoxide radicals to hydrogen peroxide and molecular oxygen. SOD plays a central role in protecting plants against the toxic effects of reactive oxygen species generated during normal cellular metabolic activity or as a result of various environmental stresses, regulation mechanisms and functional role(s) during development and in response to biotic or abiotic stresses, overview. The expression of the Mn-SOD gene is developmentally regulated); Zea mays, Pleurotus ostreatus [Wang 2016a]
- physiological function (superoxide dismutases (SODs) are key enzymes functioning as the first line of antioxidant defense by virtue of the ability to convert highly reactive superoxide radicals to hydrogen peroxide and molecular oxygen. The expression of the SOD genes from animals is related to hormone levels and cytokines in the body. A study suggested that removal of estradiol by ovariectomy decreases the activity of Cu/Zn-SOD and Mn-SOD in the intra-abdominal tissue of female rats compared with rats treated with ovariectomy but with added estradiol. In addition, a variety of cytokines such as growth factor, tumor necrosis factor, and interleukin regulate response to oxidative stress via regulation of SOD expression); Rattus norvegicus [Wang 2016a]
- physiological function (superoxide dismutases (SODs) are key enzymes functioning as the first line of antioxidant defense by virtue of the ability to convert highly reactive superoxide radicals to hydrogen peroxide and molecular oxygen. The expression of the SOD genes from animals is related to hormone levels and cytokines in the body. A study suggested that removal of estradiol by ovariectomy decreases the activity of Cu/Zn-SOD and Mn-SOD in the intra-abdominal tissue of female rats compared with rats treated with ovariectomy but with added estradiol. In addition, a variety of cytokines such as growthfactor, tumor necrosis factor, and interleukin regulate response to oxidative stress via regulation of SOD expression); Rattus norvegicus [Wang 2016a]
- physiological function (superoxide dismutases are considered key enzymes in the control of oxidative stress because they can protect oxygen-metabolizing cells against the harmful effects of superoxide free radicals); Bacillus sp. (in: Bacteria) [Areekit 2011]
- physiological function (superoxide dismutases play a protective role against oxidative stress by catalyzing disproportionation of the superoxide anion radical to hydrogen peroxide and dioxygen); Aeropyrum pernix [Nakamura 2011]
- physiological function (the ZnSOD is a potentially important virulence factor); Coxiella burnetii [Brennan 2015]
- physiological function (the ability of marine organism to cope with oxidative stress is one of the main factors that influence its survival in the marine environment, when senescence conditions prevail. The antioxidative defense system includes enzymatic and non-enzymatic components. Among the enzymatic system, superoxide dismutases are the first and most important of the antioxidant metalloenzymes); Photobacterium leiognathi, Porphyridium purpureum, Mytilus edulis, Crassostrea gigas, Gadus morhua, Penaeus vannamei, Debaryomyces hansenii, Lingulodinium polyedra, Tetraselmis subcordiformis, Conticribra weissflogii, Avicennia marina, Bruguiera gymnorhiza, Apostichopus japonicus, Pinctada fucata, Sonneratia alba, Haliotis discus discus, Geobacillus sp. EPT3, Sparus aurata, Photobacterium sepia, Cylindrotheca closterium, Schwanniomyces vanrijiae var. vanrijiae, Lampanyctus crocodilus, Xiphias gladius, Prionace glauca, Cliona celata [Zeinali 2015]
- physiological function (the ability of marine organism to cope with oxidative stress is one of the main factors that influence its survival in the marine environment, when senescence conditions prevail. The antioxidative defense system includes enzymatic and non-enzymatic components. Among the enzymatic system, superoxide dismutases are the first and most important of the antioxidant metalloenzymes. An increase in the Fe-SOD content, particularly evident in scum samples that are continuously exposed to high irradiances, may have a role in the photo adaptation of diazotrophic cyanobacteria and help to protect them from light injury in the Baltic Sea); Nodularia sp. (in: Bacteria) [Zeinali 2015]
- physiological function (the ability of marine organism to cope with oxidative stress is one of the main factors that influence its survival in the marine environment, when senescence conditions prevail. The antioxidative defense system includes enzymatic and non-enzymatic components. Among the enzymatic system, superoxide dismutases are the first and most important of the antioxidant metalloenzymes. ElSOD is a cold-adapted SOD, which shows its potential valuein antioxidant utilization); Ulva linza [Zeinali 2015]
- physiological function (the ability of marine organism to cope with oxidative stress is one of the main factors that influence its survival in the marine environment, when senescence conditions prevail. The antioxidative defense system includes enzymatic and non-enzymatic components. Among the enzymatic system, superoxide dismutases are the first and most important of the antioxidant metalloenzymes. The enzyme of Tetraselmis gracilis is important to prevent oxidative stress such as nutrient and light availability); Tetraselmis gracilis [Zeinali 2015]
- physiological function (the ability of marine organism to cope with oxidative stress is one of the main factors that influence its survival in the marine environment, when senescence conditions prevail. The antioxidative defense system includes enzymatic and non-enzymatic components. Among the enzymatic system, superoxide dismutases are the first and most important of the antioxidant metalloenzymes. The enzyme plays an important role in preventing oxidative stress triggered by a number of factors that affect growth, such as nutrient and light availability); Minutocellus polymorphus [Zeinali 2015]
- physiological function (the ability of marine organism to cope with oxidative stress is one of the main factors that influence its survival in the marine environment, when senescence conditions prevail. The antioxidative defense system includes enzymatic and non-enzymatic components. Among the enzymatic system, superoxide dismutases are the first and most important of the antioxidant metalloenzymes. The organism is exposed to various challenging conditions (e.g. high temperature, hypoxia and the presence of sulphides, heavy metals and radiations), which increase the production of dangerous reactive oxygen species (ROS). Two different allelic forms of a Mn-SOD involved in reactive oxygen species detoxification, ApMn-SOD1 and ApMn-SOD2); Alvinella pompejana [Zeinali 2015]
- physiological function (the bacterial manganese superoxide dismutase (MnSOD) localizes to the chromosomal portion of the cell and impart protection from ionizing radiation to DNA. MnSOD can bind to RNA leads to the possibility that MnSOD may confer protection to RNA, as well); Escherichia coli [Smolik 2014]
- physiological function (the enhanced activity of the SOD dimer in betel nut oral extract is responsible for the continuous production of hydrogen peroxide in the oral cavity. SOD may contribute to oral carcinogenesis through the continuous formation of hydrogen peroxide in the oral cavity, in spite of its protective role against cancer in vivo); Piper betle [Liu 2015]
- physiological function (the enzyme may play an important role as an antioxidant in a wide temperature range); Exiguobacterium sp. [Nonaka 2014]
- physiological function (the enzyme may play an important role in the innate immune system of hard clam); Meretrix meretrix [Gao 2012]
- physiological function (the enzyme may play essential roles for survival of the parasite not only by protecting itself from endogenous oxidative stress, but also by detoxifying oxidative killing of the parasite by host immune effector cells); Spirometra erinaceieuropaei [Li 2010b]
- physiological function (the enzyme plays an important role in protecting some tissues from reactive oxygen intermediates produced during challenge from Spiroplasma eriocheiris and Aeromonas hydrophila); Cherax quadricarinatus [Gu 2014]
- physiological function (the enzyme shws antioxidant action); Oplegnathus fasciatus [Umasuthan 2014]
- physiological function (the exogenous manganese superoxide dismutase is able to modify the intracellular level of reactive oxygen species by eliminating superoxide anion and producing hydrogen peroxide. The cell viability of the two tumoral cell lines, porcine aortic endothelial cells and B16F0 mouse melanoma cells, exposed to the enzyme, is not significantly affected but the cell multiplication is arrested. The enzyme is involved in the control of several biological processes including cell proliferation); Allium sativum [Sfaxi 2009]
- physiological function (the major isoenzyme is Cu/Zn-SODII, the minor Cu/Zn-SODI); Aspergillus glaucus [Abrashev 2016]
- physiological function superoxide dismutases protect against oxidative stress by disproportionation of the superoxide anion radical to hydrogen peroxide and dioxygen through a redox cycle of metal ions; Aeropyrum pernix [Li 2017]
- structure models of three mutants His29Ala, His84Ala, and His171Ala, overview; Thermus thermophilus [Li 2016c]

Expression:
- Fe-SODs and Cu/Zn-SODs are constitutively expressed. Effects of abiotic and biotic stresses on SOD expression, overview; Zea mays, Glycine max, Nicotiana plumbaginifolia [Wang 2016a]
- effects of abiotic and biotic stresses on SOD expression, overview; Zea mays, Nicotiana tabacum, Arabidopsis thaliana, Pleurotus ostreatus, Populus trichocarpa, Rattus norvegicus, Pseudomonas putida, Rhodobacter capsulatus, Nostoc sp. PCC 7120 = FACHB-418, Nicotiana plumbaginifolia, Raphanus sativus var. raphanistroides [Wang 2016a]
- microRNA miR398, conserved in several plant species, targets two of the three Cu/Zn-SODs of Arabidopsis thaliana (CSD1 and CSD2) by triggering cleavage or inhibiting translation of their mRNAs; Arabidopsis thaliana [Wang 2016a]
- no suppression of MnSOD by KCN; Bambusa oldhamii [Wu 2011]
- other transcription factors such as NAC, GRAS, MYB, and C3H are also involved in the regulation of SOD genes. Effects of abiotic and biotic stresses on SOD expression, overview; Nicotiana benthamiana [Wang 2016a]
- regulation of the expression of miR398, overview. Effects of abiotic and biotic stresses on SOD expression, overview; Arabidopsis thaliana [Wang 2016a]
- screening of Of-cCu/ZnSOD 5'-flanking region reveal the presence of several important transcription factor binding sites that potentially govern the Cu/ZnSOD expression; Oplegnathus fasciatus [Umasuthan 2014]
- the activity of superoxide dismutase is not altered in response to any treatment of methyl jasmonate (0.0001 mM, 0.01 mM and 0.1 mM) or salicylic acid (1 mM, 5 mM and 10 mM); Jatropha curcas [Soares 2016]
- down-regulated (2-[(3-iodophenyl)methylsulfanyl]-5-pyridin-4-yl-1,3,4-oxadiazole, a known protein kinase inhibitor, decreases enzyme mutant G93A-SOD1 expression in vitro and in the brain and spinal cord in vivo. Compounds 3-[1-(3-hydroxypropyl)-1H-pyrrolo[2,3-b]pyridin-3-yl]-4-(pyrazin-2-yl)-1H-pyrrole-2,5-dione, 2-chloro-1-(4,5-dibromothiophen-2-yl)ethan-1-one, 2-bromo-1-(4-bromophenyl)ethan-1-one, 4-(5-[[(3-iodophenyl)methyl]sulfanyl]-1,3,4-oxadiazol-2-yl)pyridine, 4-(5-[[(3-methoxyphenyl)methyl]sulfanyl]-1,3,4-oxadiazol-2-yl)pyridine, 4-(5-[[(3-fluorophenyl)methyl]sulfanyl]-1,3,4-oxadiazol-2-yl)pyridine, 4-[5-([[4-(trifluoromethyl)phenyl]methyl]sulfanyl)-1,3,4-oxadiazol-2-yl]pyridine, 4-(5-[[(3-chlorophenyl)methyl]sulfanyl]-1,3,4-oxadiazol-2-yl)pyridine, 4-(5-[[(3-nitrophenyl)methyl]sulfanyl]-1,3,4-oxadiazol-2-yl)pyridine, 4-(5-[[(3-bromophenyl)methyl]sulfanyl]-1,3,4-oxadiazol-2-yl)pyridine, 4-(5-[[(4-methoxyphenyl)methyl]sulfanyl]-1,3,4-oxadiazol-2-yl)pyridine, 4-(5-[[(4-chlorophenyl)methyl]sulfanyl]-1,3,4-oxadiazol-2-yl)pyridine, 4-(5-[[(4-bromophenyl)methyl]sulfanyl]-1,3,4-oxadiazol-2-yl)pyridine, 4-(5-[[(4-iodophenyl)methyl]sulfanyl]-1,3,4-oxadiazol-2-yl)pyridine, 4-(5-[[(4-fluorophenyl)methyl]sulfanyl]-1,3,4-oxadiazol-2-yl)pyridine, 4-(5-[[(4-methylphenyl)methyl]sulfanyl]-1,3,4-oxadiazol-2-yl)pyridine, 4-(5-[[(4-nitrophenyl)methyl]sulfanyl]-1,3,4-oxadiazol-2-yl)pyridine, 4-(5-[[(4-nitrophenyl)methyl]sulfanyl]-1,3,4-oxadiazol-2-yl)pyridine suppress the enzyme expression); Mus musculus [Lukas 2014]
- down-regulated (KCN inhibits Cu,Zn-SOD expression); Bambusa oldhamii [Wu 2011]
- down-regulated (a decrease in mRNA levels is observed for Sod1 with osmotic stress treatment); Avicennia marina [Zeinali 2015]
- down-regulated (betulinic acid, i.e. BetA, from Pulsatilla chinensis suppresses SOD2 expression by BetA-induced cAMP-response element-binding protein, i.e. CREB protein, dephosphorylation at Ser133, which subsequently prevents SOD2 transcription through the required cAMP-response element-binding protein-binding motif on the SOD2 promoter, mechanism, overview); Mus musculus [Yao 2009]
- down-regulated (docosahexaenoic acid inhibits enzyme transcription in cancer cells, involvement of hypoxia-inducible factor-2alpha signaling, but not of peroxisome proliferator-activated receptor alpha, overview. Suppression of SOD-1 expression by clofibrate also requires hypoxia-inducible factor-2alpha and the binding element in the SOD-1 promoter); Homo sapiens [Tuller 2009]
- down-regulated (gene sodB gene, encoding Fe-SOD, is expressed highly in logarithmic phase cells but is downregulated in stationaryphase cells, except when the medium is amended with FeCl3 suggesting that downregulation of Pseudomonas putida sodB in stationary phase cells is due to Fe2+ depletion in this phase of growth. Removal of Fe2+ by adding a Fe-chelator decreases the sodB transcript level, even in logarithmicphase cells); Pseudomonas putida [Wang 2016a]
- down-regulated (in Portunus trituberculatus challenged with the Hematodinium parasite, transcripts in hemocytes are decreased significantly at 3 h, and then increased significantly at 12 and 24 h, followed by significant reduction from 48 to 192 h); Portunus trituberculatus [Li 2016b]
- down-regulated (induced overproduction of the CyAbrB transcription factor CalA (cyanobacterial AbrBlike, Alr0946) in the cyanobacterium Nostoc sp. PCC 7120 downregulates the abundance of Fe-SOD, one of two types of SODs in strain PCC 7120. Purified recombinant CalA interacts with the promoter region of alr2938, encoding Fe-SOD, indicating a transcriptional regulation of Fe-SOD by CalA); Nostoc sp. PCC 7120 = FACHB-418 [Wang 2016a]
- down-regulated (mtMnSOD in hepatopancreas is upregulated after Aeromonas hydrophila inoculation, whereas it is downregulated after Spiroplasma eriocheiris challenge, enzyme expression pattern, overview); Cherax quadricarinatus [Gu 2014]
- down-regulated (salinity (50 mM NaCl) causes a decrease in activities of SOD during germination. After stress the activity increases in recovered plants. During vegetative growth, the activity of SOD is strongly enhanced and responsible for salt tolerance); Gypsophila oblanceolata [Wang 2016a]
- down-regulated (the Arabidopsis thaliana Fe-SOD gene promoter containing the GTACT motif is repressed by Cu2+. Molecular mechanisms of GTACT motif-dependent transcriptional suppression by Cu2+ are conserved in land plants); Arabidopsis thaliana [Wang 2016a]
- down-regulated (the enzyme is downregulated by UV-B radiation); Tetraselmis subcordiformis [Zeinali 2015]
- down-regulated (treatment with CuSO4 inhibits expression of SOD protein, addition of Mn2+ to the medium reduces the enzyme expressions); Schwanniomyces vanrijiae var. vanrijiae [Zeinali 2015]
- down-regulated (under 0.25 M and 0.5 M salt stress, the expression of SaCSD1 is downregulated in roots, but upregulated in leaves); Sonneratia alba [Yang 2015]
- up-regulated (4 constitutive isozymes, 3 cold-inducible isozymes in bulbs, at 4°C, overview); Fritillaria meleagris [Jevremovic 2010]
- up-regulated (GSK3B-IX and aloisine-A induce the enzyme expression); Mus musculus [Lukas 2014]
- up-regulated (NaCl treatment increases the transcript level of cytosolic Cu/Zn-SOD in young and mature leaves rather than in old leaves. Expression of the cytosolic Cu/Zn-SOD gene is induced by exogenous abscisic acid); Bruguiera gymnorhiza [Zeinali 2015]
- up-regulated (Sod1 mRNA levels are induced by iron, light stress and by direct H2O2stress treatment, thus confirming their role in oxidative stress response); Avicennia marina [Zeinali 2015]
- up-regulated (UV-irradiation induces the enzyme); Nodularia sp. (in: Bacteria) [Zeinali 2015]
- up-regulated (after challenge with lipopolysaccharide (LPS), expression of pfSOD mRNA in hemocytes is increased, reaching the highest level at 8 h, then dropping to basal levels at 36 h); Pinctada fucata [Zeinali 2015]
- up-regulated (both gene expression and enzyme activity of recombinant SOD expressed in Brassica oleracea var. italica increase significantly in transgenic lines when challenged with Hyaloperonospora parasitica, the causal agent of downy mildew); Raphanus sativus var. raphanistroides [Wang 2016a]
- up-regulated (challenge with Vibrio anguillarum increases Mm-icCu/Zn-SOD expression); Meretrix meretrix [Gao 2012]
- up-regulated (constitutive overexpression of group IId WRKY gene GhWRKY39-1 in Nicotiana benthamiana confers a greater resistance to infection by both the bacterial pathogen Ralstonia solanacearum and the fungal pathogen Rhizoctonia solani. The transgenic plants also exhibit elevated mRNA levels of several pathogenrelated (PR) genes, including PR1c, PR2, and PR4. Moreover, the transgenic plants display enhanced tolerance to salt and oxidative stress and show elevated expression of several oxidationrelated genes encoding SOD, APX, CAT, and glutathioneS-transferase); Nicotiana benthamiana [Wang 2016a]
- up-regulated (enzyme expression is increased when cells are cultured with Cu2+, Cr2+, Fe3+ and Ni2+); Schwanniomyces vanrijiae var. vanrijiae [Zeinali 2015]
- up-regulated (expressions of Mn-SOD and Ni-SOD genes are highly induced); Pleurotus ostreatus, Nicotiana plumbaginifolia [Wang 2016a]
- up-regulated (expressions of Mn-SOD and Ni-SOD genes are highly induced. The expression of the SOD genes from plants is influenced by plant growth stage and growth regulating substances. The effects of the hormone abscisic acid and osmotic stress can induce expression of Cu/Zn-SOD and Mn-SOD genes in maize); Zea mays [Wang 2016a]
- up-regulated (in Pennisetum seedlings, abiotic stress-induced PgCuZnSOD transcript upregulation directly correlates to high protein and activity induction. PgCuZnSOD mRNA levels gradually increase to several folds on exposure of Pennisetum seedlings corresponding to gradual increase in the time period of different stress treatments i.e. dehydration, methyl viologen, NaCl and high temperature (48°C) with an exception in cold stress (4°C) where the transcript initially increased (0-12 h time-point) in comparison to control and later decreased (24 h time-point) with regards to initial rise); Cenchrus americanus [Mahanty 2012]
- up-regulated (in Portunus trituberculatus challenged with the Hematodinium parasite, transcripts in hemocytes are decreased significantly at 3 h, and then increased significantly at 12 and 24 h, followed by significant reduction from 48 to 192 h); Portunus trituberculatus [Li 2016b]
- up-regulated (infection of the organism by white spot syndrome virus increases the expression of cMn-SOD. Transcript levels increase transiently 1 h post-infection and then decrease as the viral infection progresses to levels significantly lower than uninfected controls by 12 h post-infection); Penaeus vannamei [Zeinali 2015]
- up-regulated (mRNA transcription of enzyme ecCuZnSOD in hemocytes and gill is upregulated after inoculation with Spiroplasma eriocheiris and Aeromonas hydrophila. mtMnSOD in hepatopancreas is upregulated after Aeromonas hydrophila inoculation, whereas it is downregulated after Spiroplasma eriocheiris challenge, enzyme expression pattern, overview); Cherax quadricarinatus [Gu 2014]
- up-regulated (mRNA transcription of enzyme ecCuZnSOD in the hepatopancreas, hemocytes, and gill is upregulated after inoculation with Spiroplasma eriocheiris and Aeromonas hydrophila, enzyme expression pattern, overview); Cherax quadricarinatus [Gu 2014]
- up-regulated (overexpression of yeast transcription factor ACE1 in Arabidopsis thaliana increases the activities of Cu/Zn-SOD, indicating that ACE1 plays an important role in the regulation of SOD gene expression. The Cu/ZnSOD gene is remarkably activated by ginsenoside Rb2 through transcription factor AP2 binding sites and its induction); Arabidopsis thaliana [Wang 2016a]
- up-regulated (salinity (50 mM NaCl) causes a decrease in activities of SOD during germination. After stress the activity increases in recovered plants. During vegetative growth, the activity of SOD is strongly enhanced and responsible for salt tolerance); Gypsophila oblanceolata [Wang 2016a]
- up-regulated (temporal expression of SOD in hemocytes of bay scallops is challenged with bacteria Vibrio anguillarum, highest level at 12 h post-injection and return to normal between 24 h and 48 h post-injection); Argopecten irradians [Bao 2009]
- up-regulated (the FeSOD gene is expressed at low levels in Rhodobacter capsulatus cells grown under anaerobic or semiaerobic conditions, but expression is strongly induced upon exposure of the bacteria to air); Rhodobacter capsulatus [Wang 2016a]
- up-regulated (the enzyme Fe-SOD is induced after exposure to toxic metal ions); Lingulodinium polyedra [Zeinali 2015]
- up-regulated (the enzyme is induced by Cd2+); Tetraselmis gracilis [Zeinali 2015]
- up-regulated (the expression of the enzyme is increased in plerocercoid larvae after treated with paraquat and significantly induced under oxidative stress); Spirometra erinaceieuropaei [Li 2010b]
- up-regulated (the mRNA levels of Cu/Zn-SOD is increased in general during the metal (copper, zinc and cadmium) or thermal treatments); Haliotis discus discus [Zeinali 2015]
- up-regulated (the mRNA levels of Mn-SOD is increased in general during the metal (copper, zinc and cadmium) or thermal treatments); Haliotis discus discus [Zeinali 2015]
- up-regulated (the transcriptional profile and temporal assessment of Of-cCu/ZnSOD transcripts in animals under pathological (bacteriaor viral-induced) and physiological (H2O2-induced oxidative) stress conditions using quantitative PCR expression analysis, in which the enzyme expression exhibits significantly upregulated levels. Lipopolysaccharide induces the enzyme expression, and H2O2 causes a transient increase in Of-cCu/ZnSOD transcription); Oplegnathus fasciatus [Umasuthan 2014]
- up-regulated (transgenic Nicotiana tabacum plants that overexpress a group IIe WRKY gene designated as BdWRKY36 from Brachypodium distachyon show higher SOD, POX, and CAT activity than the wild-type under drought stress. This implies that ROSscavenging systems might be more effective in transgenic than in wild-type plants. Overexpression of the BdWRKY36 gene may function in activation of the antioxidant defense system, which results in transgenic plants suffering less ROS-mediated injury under drought stress); Nicotiana tabacum [Wang 2016a]
- up-regulated (under 0.25 M and 0.5 M salt stress, the expression of SaCSD1 is downregulated in roots, but upregulated in leaves); Sonneratia alba [Yang 2015]
- up-regulated (up-regulation of SOD mRNA with low salinity stress, increase levels of Sod mRNA by thermal and osmotic stresses); Apostichopus japonicus [Zeinali 2015]

Localisation:
- SODI and SODII also occur in low mass organelles; Trypanosoma cruzi [Mateo 2008]
- cytosolic Mn-SOD resembles the chloroplast enzyme of higher plants; Marchantia paleacea [Tanaka 1996]
- overview: subcellular distribution in rat liver; Rattus norvegicus [Geller 1984]
- subcellular localization study of SOD1, overview; Rattus norvegicus [Inarrea 2011]
- the bacterial manganese superoxide dismutase (MnSOD) localizes to the chromosomal portion of the cell; Escherichia coli [Smolik 2014]
- wide-spread distribution; Bos taurus [Keele 1971]
- cell surface (of tachyzoites); Neospora caninum [Cho 2004]
- cell wall; Triticum aestivum [Asthir 2011]
- cell wall (extracellular Fe-SOD, associated with cell-surface); Saccharolobus solfataricus [Cannio 2000]
- cell wall (intermediate form between Fe- and Mn-SOD, contains Zn2+, associated with outer cell wall and selectively secreted into the medium); Nocardia asteroides [Beaman 1983]
- chloroplast; Solanum lycopersicum, Spinacia oleracea, Curcuma longa, Fritillaria meleagris, Glycine max, Arabidopsis thaliana, Nostoc sp. PCC 7120 = FACHB-418, Nicotiana plumbaginifolia, Pisum sativum, Ulva linza [Kwiatowski 1986, Asada 1973, Kochhar 2008, Jevremovic 2010, Wang 2016a, Tuteja 2015, Zeinali 2015]
- chloroplast (Fe-SOD, stroma); Ginkgo biloba [Duke 1985]
- chloroplast (SOD-I, associated); Zea mays [Baum 1983]
- chloroplast (SOD-II, SOD-III, SOD-IV, and SOD-V are Cu,Zn-SODs); Arachis hypogaea [Sulochana 1990]
- chloroplast (SOD-III); Pinus sylvestris [Wingsle 1991]
- chloroplast (one copper chaperone gene for superoxide dismutase is responsible for the activation of cytosolic, peroxisomal and chloroplast enzyme); Arabidopsis thaliana [Chu 2005]
- chloroplast (thylakoid-bound, Mn-SOD); Spinacia oleracea [Hayakawa 1985]

References:
[Keele 1971] Keele, B.B.; McCord, J.M.; Fridovich, I. Further characterization of bovine superoxide dismutase and its isolation from bovine heart (1971), J. Biol. Chem., 246, 2875-2880.
[Geller 1984] Geller, B.L.; Winge, D.R. Subcellular distribution of superoxide dismutases in rat liver (1984), Methods Enzymol., 105, 105-121.
[Sulochana 1990] Sulochana, K.N.; Venkaiah, B. Purification of isozymes of superoxide dismutase from groundnut (Arachis hypogea) seedlings (1990), Biochem. Int., 22, 133-140.
[Wingsle 1991] Wingsle, G.; Gardeström, P.; Hällgren, J.E.; Karpinski, S. Isolation, purification, and subcellular localization of isozymes of superoxide dismutase from scots pine (Pinus sylvestris L.) needles (1991), Plant Physiol., 95, 21-28.
[Kwiatowski 1986] Kwiatowski, J.; Kaniuga, Z. Isolation and characterization of cytosolic and chloroplast isoenzymes of Cu,Zn-superoxide dismutase from tomato leaves and their relationship to other Cu,Zn-superoxide dismutases (1986), Biochim. Biophys. Acta, 874, 99-115.
[Asada 1973] Asada, K.; Urano, M.; Takahashi, M. Subcellular location of superoxide dismutase in spinach leaves and preparation and properties of crystalline spinach superoxide dismutase (1973), Eur. J. Biochem., 36, 257-266.
[Hayakawa 1985] Hayakawa, T.; Kanematsu, S.; Asada, K. Purification and characterization of thylakoid-bound Mn-superoxide dismutase in spinach chloroplasts (1985), Planta, 166, 111-116.
[Baum 1983] Baum, J.A.; Chandlee, J.M.; Scandalios, J.G. Purification and partial characterization of a genetically-defined superoxide dismutase (SOD-1) associated with maize chloroplasts (1983), Plant Physiol., 73, 31-35.
[Beaman 1983] Beaman, B.L.; Scates, S.M.; Moring, S.E.; Deem, R.; Misra, H.P. Purification and properties of a unique superoxide dismutase from Nocardia asteroides (1983), J. Biol. Chem., 258, 91-96.
[Duke 1985] Duke, M.V.; Salin, M.L. Purification and characterization of an iron-containing superoxide dismutase from a eucaryote, Ginkgo biloba (1985), Arch. Biochem. Biophys., 243, 305-314.
[Tanaka 1996] Tanaka, K.; Takio, S.; Yamamoto, I.; Satoh, T. Purification of the cytosolic CuZn-superoxide dismutase (CuZn-SOD) of Marchantia paleacea var. diptera and its resemblance to CuZn-SOD from chloroplasts (1996), Plant Cell Physiol., 37, 523-529.
[Cannio 2000] Cannio, R.; D'Angelo, A.; Rossi, M.; Bartolucci, S. A superoxide dismutase from the archaeon Sulfolobus solfataricus is an extracellular enzyme and prevents the deactivation by superoxide of cell-bound proteins (2000), Eur. J. Biochem., 267, 235-243.
[Cho 2004] Cho, M.H.; Na, B.K.; Song, K.J.; Cho, J.H.; Kang, S.W.; Lee, K.H.; Song, C.Y.; Kim, T.S. Cloning, expression, and characterization of iron-containing superoxide dismutase from Neospora caninum (2004), J. Parasitol., 90, 278-285.
[Chu 2005] Chu, C.C.; Lee, W.C.; Guo, W.Y.; Pan, S.M.; Chen, L.J.; Li, H.M.; Jinn, T.L. A copper chaperone for superoxide dismutase that confers three types of copper/zinc superoxide dismutase activity in Arabidopsis (2005), Plant Physiol., 139, 425-436.
[Sfaxi 2009] Sfaxi, I.H.; Ferraro, D.; Fasano, E.; Pani, G.; Limam, F.; Marzouki, M.N. Inhibitory effects of a manganese superoxide dismutase isolated from garlic (Allium sativum L.) on in vitro tumoral cell growth (2009), Biotechnol. Prog., 25, 257-264.
[Yao 2009] Yao, D.; Li, H.; Gou, Y.; Zhang, H.; Vlessidis, A.G.; Zhou, H.; Evmiridis, N.P.; Liu, Z. Betulinic acid-mediated inhibitory effect on hepatitis B virus by suppression of manganese superoxide dismutase expression (2009), FEBS J., 276, 2599-2614.
[Bao 2009] Bao, Y.; Li, L.; Wu, Q.; Zhang, G. Cloning, characterization, and expression analysis of extracellular copper/zinc superoxide dismutase gene from bay scallop Argopecten irradians (2009), Fish Shellfish Immunol., 27, 17-25.
[Mateo 2008] Mateo, H.; Marin, C.; Perez-Cordon, G.; Sanchez-Moreno, M. Purification and biochemical characterization of four iron superoxide dismutases in Trypanosoma cruzi (2008), Mem. Inst. Oswaldo Cruz, 103, 271-276.
[Tuller 2009] Tuller, E.R.; Beavers, C.T.; Lou, J.R.; Ihnat, M.A.; Benbrook, D.M.; Ding, W.Q. Docosahexaenoic acid inhibits superoxide dismutase 1 gene transcription in human cancer cells: the involvement of peroxisome proliferator-activated receptor alpha and hypoxia-inducible factor-2alpha signaling (2009), Mol. Pharmacol., 76, 588-595.
[Kochhar 2008] Kochhar, S.; Kochhar, V.K. Identification and characterization of a super-stable Cu-Zn SOD from leaves of turmeric (Curcuma longa L.) (2008), Planta, 228, 307-318.
[Jevremovic 2010] Jevremovic, S.; Petric, M.; Zivkovic, S.; Trifunovic, M.; Subotic, A. Superoxide dismutase activity and isoenzyme profiles in bulbs of snakes head fritillary in response to cold treatment (2010), Arch. Biol. Sci., 62, 553-558.
[Nakamura 2011] Nakamura, T.; Torikai, K.; Uegaki, K.; Morita, J.; Machida, K.; Suzuki, A.; Kawata, Y. Crystal structure of the cambialistic superoxide dismutase from Aeropyrum pernix K1 - insights into the enzyme mechanism and stability (2011), FEBS J., 278, 598-609.
[Inarrea 2011] Inarrea, P.; Casanova, A.; Alava, M.A.; Iturralde, M.; Cadenas, E. Melatonin and steroid hormones activate intermembrane Cu,Zn-superoxide dismutase by means of mitochondrial cytochrome P450 (2011), Free Radic. Biol. Med., 50, 1575-1581.
[Li 2010b] Li, A.H.; Na, B.K.; Ahn, S.K.; Cho, S.H.; Pak, J.H.; Park, Y.K.; Kim, T.S. Functional expression and characterization of a cytosolic copper/zinc-superoxide dismutase of Spirometra erinacei (2010), Parasitol. Res., 106, 627-635.
[Wu 2011] Wu, T.H.; Liao, M.H.; Kuo, W.Y.; Huang, C.H.; Hsieh, H.L.; Jinn, T.L. Characterization of copper/zinc and manganese superoxide dismutase in green bamboo (Bambusa oldhamii): Cloning, expression and regulation (2011), Plant Physiol. Biochem., 49, 195-200.
[Nonaka 2014] Nonaka, K.; Yoon, K.S.; Ogo, S. Biochemical characterization of psychrophilic Mn-superoxide dismutase from newly isolated Exiguobacterium sp. OS-77 (2014), Extremophiles, 18, 363-373.
[Mahanty 2012] Mahanty, S.; Kaul, T.; Pandey, P.; Reddy, R.A.; Mallikarjuna, G.; Reddy, C.S.; Sopory, S.K.; Reddy, M.K. Biochemical and molecular analyses of copper-zinc superoxide dismutase from a C4 plant Pennisetum glaucum reveals an adaptive role in response to oxidative stress (2012), Gene, 505, 309-317.
[Asthir 2011] Asthir, B.; Koundal, A.; Bains, N.S. Kinetic properties of cell wall bound superoxide dismutase in leaves of wheat (Triticum aestivum L.) following stripe rust (Puccinia striiformis) infection (2011), Indian J. Biochem. Biophys., 48, 341-345.
[Areekit 2011] Areekit, S.; Kanjanavas, P.; Khawsak, P.; Pakpitchareon, A.; Potivejkul, K.; Chansiri, G.; Chansiri, K. Cloning, expression, and characterization of thermotolerant manganese superoxide dismutase from Bacillus sp. MHS47 (2011), Int. J. Mol. Sci., 12, 844-856.
[Gao 2012] Gao, X.; He, C.; Liu, H.; Li, H.; Zhu, D.; Cai, S.; Xia, Y.; Wang, Y.; Yu, Z. Intracellular Cu/Zn superoxide dismutase (Cu/Zn-SOD) from hard clam Meretrix meretrix: its cDNA cloning, mRNA expression and enzyme activity (2012), Mol. Biol. Rep., 39, 10713-10722.
[Wang 2016a] Wang, W.; Xia, M.X.; Chen, J.; Yuan, R.; Deng, F.N.; Shen, F.F. Gene expression characteristics and regulation mechanisms of superoxide dismutase and its physiological roles in plants under stress (2016), Biochemistry (Moscow), 81, 465-480 .
[Smolik 2014] Smolik, A.C.; Bengez-Pudja, L.; Cheng, I.; Mascotti, D.P. Characterization of E. coli manganese superoxide dismutase binding to RNA and DNA (2014), Biochim. Biophys. Acta, 1844, 2251-2256 .
[Lukas 2014] Lukas, T.J.; Schiltz, G.E.; Arrat, H.; Scheidt, K.; Siddique, T. Discovery of 1,3,4-oxidiazole scaffold compounds as inhibitors of superoxide dismutase expression (2014), Bioorg. Med. Chem. Lett., 24, 1532-1537 .
[Li 2017] Li, M.; Guo, S.; Li, X.; Wang, Q.; Zhu, L.; Yin, C.; Wang, W. Engineering a highly thermostable and stress tolerant superoxide dismutase by N-terminal modification and metal incorporation (2017), Biotechnol. Bioprocess Eng., 22, 725-733 .
[Tuteja 2015] Tuteja, N.; Mishra, P.; Yadav, S.; Tajrishi, M.; Baral, S.; Sabat, S.C. Heterologous expression and biochemical characterization of a highly active and stable chloroplastic CuZn-superoxide dismutase from Pisum sativum (2015), BMC Biotechnol., 15, 3-3 .
[Brennan 2015] Brennan, R.E.; Kiss, K.; Baalman, R.; Samuel, J.E. Cloning, expression, and characterization of a Coxiella burnetii Cu/Zn superoxide dismutase (2015), BMC Microbiol., 15, 99 .
[Umasuthan 2014] Umasuthan, N.; Bathige, S.D.; Thulasitha, W.S.; Qiang, W.; Lim, B.S.; Lee, J. Characterization of rock bream (Oplegnathus fasciatus) cytosolic Cu/Zn superoxide dismutase in terms of molecular structure, genomic arrangement, stress-induced mRNA expression and antioxidant function (2014), Comp. Biochem. Physiol. B, 176, 18-33 .
[Li 2016b] Li, M.; Wang, J.; Song, S.; Li, C. Molecular characterization of a novel nitric oxide synthase gene from Portunus trituberculatus and the roles of NO/O2(-)- generating and antioxidant systems in host immune responses to Hematodinium (2016), Fish Shellfish Immunol., 52, 263-277 .
[Abrashev 2016] Abrashev, R.; Feller, G.; Kostadinova, N.; Krumova, E.; Alexieva, Z.; Gerginova, M.; Spasova, B.; Miteva-Staleva, J.; Vassilev, S.; Angelova, M. Production, purification, and characterization of a novel cold-active superoxide dismutase from the Antarctic strain Aspergillus glaucus 363 (2016), Fungal Biol., 120, 679-689 .
[Zeinali 2015] Zeinali, F.; Homaei, A.; Kamrani, E. Sources of marine superoxide dismutases characteristics and applications (2015), Int. J. Biol. Macromol., 79, 627-637 .
[Yang 2015] Yang, E.; Yi, S.; Bai, F.; Niu, D.; Zhong, J.; Wu, Q.; Chen, S.; Zhou, R.; Wang, F. Cloning, characterization and expression pattern analysis of a cytosolic copper/zinc superoxide dismutase (SaCSD1) in a highly salt tolerant mangrove (Sonneratia alba) (2015), Int. J. Mol. Sci., 17, E4 .
[Liu 2015] Liu, Y.C.; Lee, M.R.; Chen, C.J.; Lin, Y.C.; Ho, H.C. Purification of Cu/Zn superoxide dismutase from Piper betle leaf and its characterization in the oral cavity (2015), J. Agric. Food Chem., 63, 2225-2232 .
[Li 2016c] Li, H.; Feng, Z.; Sun, Y.; Ning, S.; Zhou, W.; Liu, A.; Pan, F.; Zhao, X.; Zhu, H.; Lu, J. Engineering a thermostable iron superoxide dismutase based on manganese superoxide dismutase from Thermus thermophilus (2016), Process Biochem., 51, 39-47 .
[Gu 2014] Gu, W.; Chen, J.; Hou, L.; Huang, Y.; Xia, S.; Meng, Q.; Wang, W. The superoxide dismutase from red claw crayfish, Cherax quadricarinatus molecular cloning and characterization analysis (2014), Zool. Sci., 31, 725-734 .
[Soares 2016] Soares, A.; Oliveira, J.; Gondim, D.; Domingues, D.; Machado, O.; Jacinto, T. Assessment of stress-related enzymes in response to either exogenous salicylic acid or methyl jasmonate in Jatropha curcas L. leaves, an attractive plant to produce biofuel (2016), South Afr. J. Bot., 105, 163-168 .